Pathway figure: Involvement of SNPs in miR-3117 and miR-3689d2 in childhood acute lymphoblastic leukemia risk
Paper: Involvement of SNPs in miR-3117 and miR-3689d2 in childhood acute lymphoblastic leukemia risk. Angela Gutierrez-Camino, et al. Oncotarget. 2018 May 1;9(33):22907-22914. PMC5955428, F2
Text mining of the figure suggests these Homo sapiens genes: BDNF, MPI, EGF, GRB2, MOS, MIR3117

Caption: . Genes of the MAPK signalling pathway targeted by miR-3117-3p and miR-3689d2 (adapted from KEGG database).
